Category: kinetochore
Organism: Homo sapiens
Source: Ramilowski location, location

Members (79):
1. AHCTF1, BIRC5, BOD1, BUB1, BUB1B, BUB3, CENPA, CENPC, CENPE, CENPF, CENPH, CENPK, CENPM, CENPN, CENPO, CENPS, CENPT, CENPU, CENPV, CENPW, CENPX, CHAMP1, CLASP1, CLASP2, CSNK1A1, DCTN3, DSN1, DYNC1I1, DYNC1LI1, DYNLT3, ERCC6L, INCENP, ITGB3BP, KIF2B, KIF2C, KNL1, KNSTRN, KNTC1, MAD1L1, MAD2L1, MIS12, NDC80, NDE1, NDEL1, NEK2, NSL1, NUDCD2, NUF2, NUP107, NUP133
2. NUP37, NUP43, NUP85, PINX1, PLK1, PMF1, PPP1CC, RANGAP1, SEH1L, SEPTIN2, SEPTIN6, SEPTIN7, SGO1, SGO2, SKA1, SKA2, SKA3, SMC1A, SPAG5, SPC24, SPC25, SPDL1, SS18L1, TEX14, TP53BP1, TPR, ZW10, ZWILCH, ZWINT